Griseophenone C (cpd20097) in ModelSEED biochemistry

formula C16H16O6, charge 0, mass 304.0; SMILES COc1cc(O)c(C(=O)c2c(C)cc(O)cc2OC)c(O)c1; InChIKey XZDCIORWACLZKX-UHFFFAOYSA-N

KEGG C18836; MetaCyc CPD-17787

Formed in:
- S-Adenosyl-L-methionine + griseophenone D <=> S-Adenosyl-homocysteine + H+ + Griseophenone C (rxn44252)
Consumed in:
- NADPH + O2 + H+ + Griseophenone C => 2 H2O + NADP + desmethyl-dehydro-dechlorogriseofulvin (rxn43008)
- O2 + Cl- + FADH2 + Griseophenone C => 2 H2O + FAD + Griseophenone B (rxn46601)
- O2 + Griseophenone C + Reduced flavin <=> 2 H2O + H+ + Flavin + desmethyl-dehydro-dechlorogriseofulvin (rxn60282)